Smc1a: innate immunity interactions
Curated in InnateDB. Organism: Mus musculus.

Eed interacts with Smc1a (physical association). coimmunoprecipitation, stem cell, embryo, PMID 24457600; affinity chromatography technology, PMID 24457600